Hexanoyl-CoA (cpd03124) in ModelSEED biochemistry

formula C27H42N7O17P3S, charge -4, mass 862.0; SMILES CCCCCC(=O)SCCNC(=O)CCNC(=O)[C@H](O)C(C)(C)COP(=O)([O-])OP(=O)([O-])OC[C@H]1O[C@@H](n2cnc3c(N)ncnc32)[C@H](O)[C@@H]1OP(=O)([O-])[O-]; InChIKey OEXFMSFODMQEPE-HDRQGHTBSA-J

Synonyms: 3'-phosphonatoadenosine 5'-(3-{(3R)-3-hydroxy-4-[(3-{[2-(hexanoylsulfanyl)ethyl]amino}-3-oxopropyl)amino]-2,2-dimethyl-4-oxobutyl} diphosphate); Hexanoyl-CoA (n-C6:0CoA); caproyl-CoA(4-); hexanoyl-coenzyme A

KEGG C05270; MetaCyc HEXANOYL-COA; ChEBI 62620; BiGG hxcoa

Formed in:
- FADH2 + (2E)-Hexenoyl-CoA => FAD + Hexanoyl-CoA (rxn03251, EC 1.3.3.6, 1.3.8.1)
- NADPH + H+ + (2E)-Hexenoyl-CoA => NADP + Hexanoyl-CoA (rxn04793, EC 1.3.1.38, 1.3.1.8)
- ATP [inside] + CoA [inside] + H+ [inside] + Hexanoate [outside] <=> PPi [inside] + AMP [inside] + H+ [outside] + Hexanoyl-CoA [inside] (rxn08456, EC 6.2.1.3)
- Acetyl-CoA + Hexanoate <=> Acetate + Hexanoyl-CoA (rxn08733, EC 2.8.3.8)
- NADH + H+ + (2E)-Hexenoyl-CoA => NAD + Hexanoyl-CoA (rxn10010, EC 1.3.1.44)
- ATP + CoA + Hexanoate <=> PPi + AMP + Hexanoyl-CoA (rxn12288)
- CoA + 3-keto-octanoyl-CoA <=> Acetyl-CoA + Hexanoyl-CoA (rxn13055)
- CoA + hexanal + NAD-P-OR-NOP <=> H+ + Hexanoyl-CoA + NADH-P-OR-NOP (rxn23006, EC 1.2.1.-)
- Hexanoyl-CoA [inside] <=> Hexanoyl-CoA [outside] (rxn31605)
- NADP + CoA + hexanal <=> NADPH + H+ + Hexanoyl-CoA (rxn37162, EC 1.2.1.-)
- NAD + CoA + hexanal <=> NADH + H+ + Hexanoyl-CoA (rxn37163, EC 1.2.1.-)
Consumed in:
- Acetyl-CoA + Hexanoyl-CoA <=> CoA + 3-Oxooctanoyl-CoA (rxn03248, EC 2.3.1.16)
- H2O + Hexanoyl-CoA => CoA + H+ + Hexanoate (rxn08446)
- O2 + 2 H+ + Hexanoyl-CoA <=> H2O2 + trans-delta2-hexaenoyl-CoA (rxn13068)
- H2O + H+ + Malonyl-CoA + 4-Coumaroyl-CoA + Hexanoyl-CoA <=> 3 CoA + 2 CO2 + 1-(4-Hydroxyphenyl)-1-decene-3,5-dione (rxn15792)
- H2O + H+ + Malonyl-CoA + Feruloyl-CoA + Hexanoyl-CoA <=> 3 CoA + 2 CO2 + 1-Dehydro-[6]-gingerdione (rxn15793)
- 3 H+ + 3 Malonyl-CoA + Hexanoyl-CoA => 4 CoA + 4 CO2 + 5-n-amylresorcinol (rxn21042, EC 2.3.1.-)
- 2 H+ + 2 Malonyl-CoA + Hexanoyl-CoA <=> 3 CoA + 2 CO2 + triketide pyrone (rxn21043, EC 2.3.1.-)
- 3 H+ + 3 Malonyl-CoA + Hexanoyl-CoA <=> 4 CoA + 3 CO2 + tetraketide pyrone (rxn21044, EC 2.3.1.-)
- 2 H+ + 3 Malonyl-CoA + Hexanoyl-CoA => 4 CoA + 3 CO2 + 2,4-dihydroxy-6-pentylbenzoic acid (rxn24477, EC 2.3.1.-)
- O2 + Hexanoyl-CoA => H2O2 + (2E)-Hexenoyl-CoA (rxn31260, EC 1.3.3.6)
- 3 H+ + 3 Malonyl-CoA + Hexanoyl-CoA <=> 3 CoA + 3 CO2 + 3,5,7-Trioxododecanoyl-CoA (rxn40058, EC 2.3.1.206)
- Hexanoyl-CoA + ETF-Oxidized <=> (2E)-Hexenoyl-CoA + ETF-Reduced (rxn42295, EC 1.3.8.7)
- Carnitine + Hexanoyl-CoA <=> CoA + O-hexanoyl-L-carnitine (rxn44056, EC 2.3.1.137)
- 2 H+ + 2 Malonyl-CoA + Hexanoyl-CoA <=> 2 CoA + 2 CO2 + 3,5-dioxodecanoyl-CoA (rxn45502)
- 1-Palmitoylglycerophosphocholine + Hexanoyl-CoA <=> CoA + 1-hexadecanoyl-2-hexanoyl-sn-glycero-3-phosphocholine (rxn50733)
- Hexanoyl-CoA + Malonyl-acyl-carrierprotein- <=> CoA + CO2 + 3-oxooctanoyl-acp (rxn51516)
- H+ + Hexanoyl-CoA + oxidized [electron-transfer flavoprotein] <=> (2E)-Hexenoyl-CoA + Reduced electron-transferring flavoprotein (rxn51737)
- H2O + Hexanoyl-CoA => Adenosine 3-5-bisphosphate + 2 H+ + hexanoyl-4'-phosphopantetheine (rxn52865)
- O2 + 2-Oxoglutarate + Hexanoyl-CoA => CO2 + Succinate + 2-hydroxyhexanoyl-CoA (rxn53839)
- 3 H+ + 3 Malonyl-CoA + Hexanoyl-CoA => 4 CoA + 3 CO2 + 2,4,6-trihydroxyphenylhexan-1-one (rxn55665)
- Hexanoyl-CoA + n-Butanol <=> CoA + butyl hexanoate (rxn55856)
- Ethanol + Hexanoyl-CoA <=> CoA + ethyl caproate (rxn55866)
- Hexanoyl-CoA + hexanol <=> CoA + hexyl hexanoate (rxn55873)
- Hexanoyl-CoA + 2-methyl-n-butanol <=> CoA + 2-methylbutyl hexanoate (rxn55885)
- Tyramine + Hexanoyl-CoA <=> CoA + H+ + N-hexanoyltyramine (rxn56035)
- Hexanoyl-CoA + L-seryl-[protein] <=> CoA + O-hexanoyl-L-seryl-[protein] (rxn56502)
- Cholesterol + Hexanoyl-CoA <=> CoA + cholesteryl hexanoate (rxn59788)